Ganglioside GD1a(NeuAc/NeuGc)(d20:1(4E))
========================================

SwissLipids class SLM:000758411.
Synonyms: N-acetyl-alpha-neuraminosyl-(2->3)-beta-D-galactosyl-(1->3)-N-acetyl-beta-D-galactosaminyl-(1->4)-[alpha-N-glycoloylneuraminosyl-(2->3)]-beta-D-galactosyl-(1->4)-beta-D-glucosyl-(1<->1')-ceramide(d20:1(4E))(2-)
Parent class: N-acetyl-alpha-neuraminosyl-(2->3)-beta-D-galactosyl-(1->3)-N-acetyl-beta-D-galactosaminyl-(1->4)-[alpha-N-glycoloylneuraminosyl-(2->3)]-beta-D-galactosyl-(1->4)-beta-D-glucosyl-(11')-ceramide(2-)
Formula: C69H115N4O40R
SMILES: [C@@]1(O[C@H]2[C@H]([C@H](O[C@H]([C@@H]2O)O[C@@H]3[C@H](O[C@@H](OC[C@@H]([C@@H](/C=C/CCCCCCCCCCCCCCC)O)NC(=O)*)[C@@H]([C@H]3O)O)CO)CO)O[C@H]4[C@@H]([C@H]([C@@H](O)[C@H](O4)CO)O[C@@H]5O[C@@H]([C@@H]([C@@H]([C@H]5O)O[C@]6(O[C@]([C@@H]([C@H](C6)O)NC(C)=O)([C@@H]([C@@H](CO)O)O)[H])C([O-])=O)O)CO)NC(C)=O)(O[C@]([C@H](NC(=O)CO)[C@H](C1)O)([C@@H]([C@H](O)CO)O)[H])C([O-])=O
ChEBI: CHEBI:142035
Lipid structures in the class: 85